MNXR197049: reaction in the MetaNetX namespace

Reaction: uracil (MNXM1368456) = 2-hydroxy-4-carboxypyrimidine (MNXM6717)
Not balanced or not checked.
Compounds:
- uracil (MNXM1368456; chebi:17568), C4H4N2O2, charge 0, SMILES O=C1C=CNC(=O)N1
- 2-hydroxy-4-carboxypyrimidine (MNXM6717; metacycM:2-HYDROXY-4-CARBOXYPYRIMIDINE), C5H3N2O3, charge -1, SMILES O=C([O-])C1=NC(O)=NC=C1

The same reaction in each source database:
- MetaCyc RXN-5: uracil => 2-hydroxy-4-carboxypyrimidine
